Ortholog: 2-oxoadipate dioxygenase/decarboxylase
KEGG ortholog K28522
Symbol: HGLS
EC: 1.13.11.93

Reactions catalysed:
2-Oxoadipate + Oxygen <=> (R)-2-Hydroxyglutarate + CO2 (R13011)

Pathways:
Lysine degradation (map00310)
Metabolic pathways (map01100)
Microbial metabolism in diverse environments (map01120)

Genes in model organisms:
Arabidopsis thaliana (thale cress): AT1G07040
Oryza sativa japonica (Japanese rice): 4348829
